Organism: Escherichia coli K-12 MG1655
EC: 3.1.3.23
Location: Cytoplasmic
General function: Involved in catalytic activity
Specific function: Catalyzes the dephosphorylation of the artificial chromogenic substrate p-nitrophenyl phosphate (pNPP) and of the natural substrates erythrose 4-phosphate and mannose 1-phosphate

## Reactions
Water + a sugar phosphate => a sugar + Phosphate

## Metabolites
Inorganic phosphate; Phosphate; Sucrose; Water

## Gene Ontology
Function: catalytic activity; hydrolase activity
Process: metabolic process

## References
PMID 3029692, PMID 9278503, PMID 7686882, PMID 16738553, PMID 15808744

Protein: Phosphatase yidA (yidA, b3697, UniProt P0A8Y5)